Candidate Mus musculus genes, from OCR of the figure and alias matching: Tol1, Tlr4, Lbp, Cd4

Caption: Comparision between mammalian and invertebrate Toll/Toll-like receptor and IMD/TNF-α signaling. Upon activation of invertebrate Toll receptor and the homologous Toll-like receptor in vertebrates, a cascade is induced where the homologous transcription factors Nf-κB and Dif are activated in vertebrates and invertebrates, respectively. The IMD pathway is activated by binding of peptidoglycan (PGN) to peptidoglycan-recognition proteins (PGRPs) which results in recruitment and formation of an IMD, dFADD and DREDD complex and results in IMD cleavage and activation of TAB2/TAK1. This results in Relish phosphorylation and ultimately the production of AMPs (e.g. cecropin). In mammals, TNF-α is bound by the tumor necrosis factor receptor 1 (TNF-R1) which results in recruitment of RIPP, FADD, and caspase 8. NF-κB is released from its inhibitor protein (IκB) via phosphorylation by IKK complex which results in NF-κB translocation to the nucleus resulting in pro-inflammatory cytokine production.
Paper: Immune priming: the secret weapon of the insect world. Gerard Sheehan, et al. Virulence. 2020;11(1):238-246. PMC7051127, F1
Pathway figure: Comparision between mammalian and invertebrate Toll/Toll-like receptor and IMD/TNFA signaling
